Precision Medicine for Paediatric Severe Asthma: Current Status and Future Direction
Precision Medicine for Paediatric Severe Asthma: Current Status and Future Direction. Manisha Ramphul, et al. J Asthma Allergy. 2021;14:525-538. PMC8144021, F1

Eosinophilic asthma inflammatory pathways. There are two aetiologies for eosinophilic inflammation in asthma: an allergic pathway triggered by allergens and a non-allergic mechanism triggered by microbes, pollutants and glycolipids. The key mediators in the pathways are depicted below. Eosinophils release cationic proteins, which lead to bronchial epithelial tissue damage, thus causing airways hyper-responsiveness. Eosinophils also lead to airway smooth muscle cell proliferation through increased eosinophils adhesion caused by the release of cationic proteins and the eosinophilic effect on transforming growth factor-β1 and gene coding of wingless/integrase-1 signaling. IL-13 triggers mucus hyper-secretion. Figure created with BioRender.com.

Automatic matches of the figure's words to Homo sapiens gene names (unchecked): IL25, IL33, TSLP
